Pathway figure: Wnt signaling pathway
Paper: Cell Signaling Pathway Reporters in Adult Hematopoietic Stem Cells. Jolanda. J.D. de Roo, et al. Cells. 2020 Oct;9(10):2264. PMC7599984, F1
Candidate Homo sapiens genes, from OCR of the figure and alias matching: LRP6, LRP5, GSK3B

Caption: Wnt signaling pathway. Schematic representation of the Wnt signaling pathway. (Left side) Wnt signaling is inactive in the absence of Wnt ligand on the Frizzled receptor. The destruction complex thus can be formed and phosphorylated the constitutively cytosolic β-catenin, leading to proteasomal degradation. Groucho retains its repressor activity by binding the TCF/Lef transcription factors and thus target gene expression is restricted. (Right side) Wnt signaling is activated upon binding of Wnt ligand to the Frizzled receptor and recruitment of the co-receptor LPR5/6. Axin, GSK3-β and DVL (Dishevelled) are recruited to the membrane receptor complex, disrupting the destruction complex. Cytosolic β-catenin translocates to the nucleus to compete with Groucho for TCF/Lef transcription factor binding, leading to target gene expression.
